RHEA:69416: thiocyanate + H2O2 + H(+) = hypothiocyanous acid + H2O

Left side:
- thiocyanate: CHEBI:18022; formula CNS, charge -1; SMILES N#C[S-]
- H2O2 [hydrogen peroxide]: CHEBI:16240; formula H2O2, charge 0; SMILES OO
- H(+) [hydron]: CHEBI:15378; formula H, charge 1; SMILES [H+]
Right side:
- hypothiocyanous acid: CHEBI:133907; formula CHNOS, charge 0; SMILES N#CSO
- H2O [water]: CHEBI:15377; formula H2O, charge 0; SMILES O
Reaction SMILES (left to right): N#C[S-].[H]OO[H].[H+]>>N#CSO.[H]O[H]
Status: approved, chemically balanced.
Gene Ontology function: GO:0036393 thiocyanate peroxidase activity
Cross-references: Reactome R-HSA-8855490.2

Enzymes curated in Swiss-Prot (13 proteins, 9 organisms):
- Bos taurus (Bovine): LPO, Lactoperoxidase (P80025; physiological direction left-to-right; experimental; PMID:5338806, PMID:19167310, PMID:19339248)
- Dictyostelium discoideum (Social amoeba): poxA, Peroxinectin A (Q6TMK4; physiological direction left-to-right; experimental; PMID:29242189)
- Equus caballus (Horse): EPX, Eosinophil peroxidase (F6RBT1; physiological direction left-to-right; experimental; PMID:11485572)
- Homo sapiens (Human): MPO, Myeloperoxidase (P05164; physiological direction left-to-right; experimental; PMID:16125131, PMID:6295491); EPX, Eosinophil peroxidase (P11678; physiological direction left-to-right; experimental; PMID:11013238, PMID:11112545); LPO, Lactoperoxidase (P22079; physiological direction left-to-right; experimental; PMID:6295491)
- Bubalus bubalis (Domestic water buffalo): LPO, Lactoperoxidase (A5JUY8; physiological direction left-to-right; curator inference; PMID:19339248)
- Capra hircus (Goat): LPO, Lactoperoxidase (A0A452E9Y6; physiological direction left-to-right; by similarity)
- Mesocricetus auratus (Golden hamster): LPO, Lactoperoxidase (Q8R481; physiological direction left-to-right; by similarity)
- Mus musculus (Mouse): Mpo, Myeloperoxidase (P11247; physiological direction left-to-right; by similarity); Epx, Eosinophil peroxidase (P49290; physiological direction left-to-right; by similarity); Lpo, Lactoperoxidase (Q5SW46; physiological direction left-to-right; by similarity)
- Sus scrofa (Pig): EPX, Eosinophil peroxidase (P80550; physiological direction left-to-right; by similarity)

Literature: PMID:5338806, PMID:265188, PMID:19339248
